Target: RNFT2
Organism: Homo sapiens
Identifier: Q96EX2
Protein name: E3 ubiquitin-protein ligase RNFT2

Regulation collected from pathway and interaction resources:
BIRC6+RPS27A complex activates RNFT2 [SIGNOR; PMID 34199813]
BIRC6+UBA52 complex activates RNFT2 [SIGNOR; PMID 34199813]
BIRC6+UBB complex activates RNFT2 [SIGNOR; PMID 34199813]
BIRC6+UBC complex activates RNFT2 [SIGNOR; PMID 34199813]
RPS27A+UBE2A complex activates RNFT2 [SIGNOR; PMID 34199813]
RPS27A+UBE2B complex activates RNFT2 [SIGNOR; PMID 34199813]
RPS27A+UBE2C complex activates RNFT2 [SIGNOR; PMID 34199813]
RPS27A+UBE2D1 complex activates RNFT2 [SIGNOR; PMID 34199813]
RPS27A+UBE2D2 complex activates RNFT2 [SIGNOR; PMID 34199813]
RPS27A+UBE2D3 complex activates RNFT2 [SIGNOR; PMID 34199813]
RPS27A+UBE2D4 complex activates RNFT2 [SIGNOR; PMID 34199813]
RPS27A+UBE2E1 complex activates RNFT2 [SIGNOR; PMID 34199813]
RPS27A+UBE2E2 complex activates RNFT2 [SIGNOR; PMID 34199813]
RPS27A+UBE2E3 complex activates RNFT2 [SIGNOR; PMID 34199813]
RPS27A+UBE2G1 complex activates RNFT2 [SIGNOR; PMID 34199813]
RPS27A+UBE2G2 complex activates RNFT2 [SIGNOR; PMID 34199813]
RPS27A+UBE2H complex activates RNFT2 [SIGNOR; PMID 34199813]
RPS27A+UBE2I complex activates RNFT2 [SIGNOR; PMID 34199813]
RPS27A+UBE2J1 complex activates RNFT2 [SIGNOR; PMID 34199813]
RPS27A+UBE2J2 complex activates RNFT2 [SIGNOR; PMID 34199813]
RPS27A+UBE2K complex activates RNFT2 [SIGNOR; PMID 34199813]
RPS27A+UBE2L3 complex activates RNFT2 [SIGNOR; PMID 34199813]
RPS27A+UBE2L5 complex activates RNFT2 [SIGNOR; PMID 34199813]
RPS27A+UBE2L6 complex activates RNFT2 [SIGNOR; PMID 34199813]
RPS27A+UBE2M complex activates RNFT2 [SIGNOR; PMID 34199813]
RPS27A+UBE2N complex activates RNFT2 [SIGNOR; PMID 34199813]
RPS27A+UBE2NL complex activates RNFT2 [SIGNOR; PMID 34199813]
RPS27A+UBE2Q1 complex activates RNFT2 [SIGNOR; PMID 34199813]
RPS27A+UBE2Q2 complex activates RNFT2 [SIGNOR; PMID 34199813]
RPS27A+UBE2R2 complex activates RNFT2 [SIGNOR; PMID 34199813]
RPS27A+UBE2S complex activates RNFT2 [SIGNOR; PMID 34199813]
RPS27A+UBE2T complex activates RNFT2 [SIGNOR; PMID 34199813]
RPS27A+UBE2U complex activates RNFT2 [SIGNOR; PMID 34199813]
RPS27A+UBE2V1 complex activates RNFT2 [SIGNOR; PMID 34199813]
RPS27A+UBE2V2 complex activates RNFT2 [SIGNOR; PMID 34199813]
RPS27A+UBE2W complex activates RNFT2 [SIGNOR; PMID 34199813]
RPS27A+UBE2Z complex activates RNFT2 [SIGNOR; PMID 34199813]
UBA52+UBE2A complex activates RNFT2 [SIGNOR; PMID 34199813]
UBA52+UBE2B complex activates RNFT2 [SIGNOR; PMID 34199813]
UBA52+UBE2C complex activates RNFT2 [SIGNOR; PMID 34199813]
UBA52+UBE2D1 complex activates RNFT2 [SIGNOR; PMID 34199813]
UBA52+UBE2D2 complex activates RNFT2 [SIGNOR; PMID 34199813]
UBA52+UBE2D3 complex activates RNFT2 [SIGNOR; PMID 34199813]
UBA52+UBE2D4 complex activates RNFT2 [SIGNOR; PMID 34199813]
UBA52+UBE2E1 complex activates RNFT2 [SIGNOR; PMID 34199813]
UBA52+UBE2E2 complex activates RNFT2 [SIGNOR; PMID 34199813]
UBA52+UBE2E3 complex activates RNFT2 [SIGNOR; PMID 34199813]
UBA52+UBE2G1 complex activates RNFT2 [SIGNOR; PMID 34199813]
UBA52+UBE2G2 complex activates RNFT2 [SIGNOR; PMID 34199813]
UBA52+UBE2H complex activates RNFT2 [SIGNOR; PMID 34199813]
UBA52+UBE2I complex activates RNFT2 [SIGNOR; PMID 34199813]
UBA52+UBE2J1 complex activates RNFT2 [SIGNOR; PMID 34199813]
UBA52+UBE2J2 complex activates RNFT2 [SIGNOR; PMID 34199813]
UBA52+UBE2K complex activates RNFT2 [SIGNOR; PMID 34199813]
UBA52+UBE2L3 complex activates RNFT2 [SIGNOR; PMID 34199813]
UBA52+UBE2L5 complex activates RNFT2 [SIGNOR; PMID 34199813]
UBA52+UBE2L6 complex activates RNFT2 [SIGNOR; PMID 34199813]
UBA52+UBE2M complex activates RNFT2 [SIGNOR; PMID 34199813]
UBA52+UBE2N complex activates RNFT2 [SIGNOR; PMID 34199813]
UBA52+UBE2NL complex activates RNFT2 [SIGNOR; PMID 34199813]
UBA52+UBE2Q1 complex activates RNFT2 [SIGNOR; PMID 34199813]
UBA52+UBE2Q2 complex activates RNFT2 [SIGNOR; PMID 34199813]
UBA52+UBE2R2 complex activates RNFT2 [SIGNOR; PMID 34199813]
UBA52+UBE2S complex activates RNFT2 [SIGNOR; PMID 34199813]
UBA52+UBE2T complex activates RNFT2 [SIGNOR; PMID 34199813]
UBA52+UBE2U complex activates RNFT2 [SIGNOR; PMID 34199813]
UBA52+UBE2V1 complex activates RNFT2 [SIGNOR; PMID 34199813]
UBA52+UBE2V2 complex activates RNFT2 [SIGNOR; PMID 34199813]
UBA52+UBE2W complex activates RNFT2 [SIGNOR; PMID 34199813]
UBA52+UBE2Z complex activates RNFT2 [SIGNOR; PMID 34199813]
UBB+UBE2A complex activates RNFT2 [SIGNOR; PMID 34199813]
UBB+UBE2B complex activates RNFT2 [SIGNOR; PMID 34199813]
UBB+UBE2C complex activates RNFT2 [SIGNOR; PMID 34199813]
UBB+UBE2D1 complex activates RNFT2 [SIGNOR; PMID 34199813]
UBB+UBE2D2 complex activates RNFT2 [SIGNOR; PMID 34199813]
UBB+UBE2D3 complex activates RNFT2 [SIGNOR; PMID 34199813]
UBB+UBE2D4 complex activates RNFT2 [SIGNOR; PMID 34199813]
UBB+UBE2E1 complex activates RNFT2 [SIGNOR; PMID 34199813]
UBB+UBE2E2 complex activates RNFT2 [SIGNOR; PMID 34199813]
UBB+UBE2E3 complex activates RNFT2 [SIGNOR; PMID 34199813]
UBB+UBE2G1 complex activates RNFT2 [SIGNOR; PMID 34199813]
UBB+UBE2G2 complex activates RNFT2 [SIGNOR; PMID 34199813]
UBB+UBE2H complex activates RNFT2 [SIGNOR; PMID 34199813]
UBB+UBE2I complex activates RNFT2 [SIGNOR; PMID 34199813]
UBB+UBE2J1 complex activates RNFT2 [SIGNOR; PMID 34199813]
UBB+UBE2J2 complex activates RNFT2 [SIGNOR; PMID 34199813]
UBB+UBE2K complex activates RNFT2 [SIGNOR; PMID 34199813]
UBB+UBE2L3 complex activates RNFT2 [SIGNOR; PMID 34199813]
UBB+UBE2L5 complex activates RNFT2 [SIGNOR; PMID 34199813]
UBB+UBE2L6 complex activates RNFT2 [SIGNOR; PMID 34199813]
UBB+UBE2M complex activates RNFT2 [SIGNOR; PMID 34199813]
UBB+UBE2N complex activates RNFT2 [SIGNOR; PMID 34199813]
UBB+UBE2NL complex activates RNFT2 [SIGNOR; PMID 34199813]
UBB+UBE2Q1 complex activates RNFT2 [SIGNOR; PMID 34199813]
UBB+UBE2Q2 complex activates RNFT2 [SIGNOR; PMID 34199813]
UBB+UBE2R2 complex activates RNFT2 [SIGNOR; PMID 34199813]
UBB+UBE2S complex activates RNFT2 [SIGNOR; PMID 34199813]
UBB+UBE2T complex activates RNFT2 [SIGNOR; PMID 34199813]
UBB+UBE2U complex activates RNFT2 [SIGNOR; PMID 34199813]
UBB+UBE2V1 complex activates RNFT2 [SIGNOR; PMID 34199813]
UBB+UBE2V2 complex activates RNFT2 [SIGNOR; PMID 34199813]
UBB+UBE2W complex activates RNFT2 [SIGNOR; PMID 34199813]
UBB+UBE2Z complex activates RNFT2 [SIGNOR; PMID 34199813]
UBC+UBE2A complex activates RNFT2 [SIGNOR; PMID 34199813]
UBC+UBE2B complex activates RNFT2 [SIGNOR; PMID 34199813]
UBC+UBE2C complex activates RNFT2 [SIGNOR; PMID 34199813]
UBC+UBE2D1 complex activates RNFT2 [SIGNOR; PMID 34199813]
UBC+UBE2D2 complex activates RNFT2 [SIGNOR; PMID 34199813]
UBC+UBE2D3 complex activates RNFT2 [SIGNOR; PMID 34199813]
UBC+UBE2D4 complex activates RNFT2 [SIGNOR; PMID 34199813]
UBC+UBE2E1 complex activates RNFT2 [SIGNOR; PMID 34199813]
UBC+UBE2E2 complex activates RNFT2 [SIGNOR; PMID 34199813]
UBC+UBE2E3 complex activates RNFT2 [SIGNOR; PMID 34199813]
UBC+UBE2G1 complex activates RNFT2 [SIGNOR; PMID 34199813]
UBC+UBE2G2 complex activates RNFT2 [SIGNOR; PMID 34199813]
UBC+UBE2H complex activates RNFT2 [SIGNOR; PMID 34199813]
UBC+UBE2I complex activates RNFT2 [SIGNOR; PMID 34199813]
UBC+UBE2J1 complex activates RNFT2 [SIGNOR; PMID 34199813]
UBC+UBE2J2 complex activates RNFT2 [SIGNOR; PMID 34199813]
UBC+UBE2K complex activates RNFT2 [SIGNOR; PMID 34199813]
UBC+UBE2L3 complex activates RNFT2 [SIGNOR; PMID 34199813]
UBC+UBE2L5 complex activates RNFT2 [SIGNOR; PMID 34199813]
UBC+UBE2L6 complex activates RNFT2 [SIGNOR; PMID 34199813]
UBC+UBE2M complex activates RNFT2 [SIGNOR; PMID 34199813]
UBC+UBE2N complex activates RNFT2 [SIGNOR; PMID 34199813]
UBC+UBE2NL complex activates RNFT2 [SIGNOR; PMID 34199813]
UBC+UBE2Q1 complex activates RNFT2 [SIGNOR; PMID 34199813]
UBC+UBE2Q2 complex activates RNFT2 [SIGNOR; PMID 34199813]
UBC+UBE2R2 complex activates RNFT2 [SIGNOR; PMID 34199813]
UBC+UBE2S complex activates RNFT2 [SIGNOR; PMID 34199813]
UBC+UBE2T complex activates RNFT2 [SIGNOR; PMID 34199813]
UBC+UBE2U complex activates RNFT2 [SIGNOR; PMID 34199813]
UBC+UBE2V1 complex activates RNFT2 [SIGNOR; PMID 34199813]
UBC+UBE2V2 complex activates RNFT2 [SIGNOR; PMID 34199813]
UBC+UBE2W complex activates RNFT2 [SIGNOR; PMID 34199813]
UBC+UBE2Z complex activates RNFT2 [SIGNOR; PMID 34199813]
FOXP3 (Forkhead box protein P3) regulates transcription of RNFT2 [HTRIdb; PMID 20554955]

Intercellular roles and location: intracellular, transmembrane